Organism: Homo sapiens
Source: CollecTRI2
Regulator class: other regulator or complex
Content: signed links from curated resources and from text mining of abstracts (ExTRI2); counts in brackets are statements of an increase or a decrease

Activated targets (2):
- DDIT3 (DNA damage inducible transcript 3): GOA; PMID 14729979
- ATF3 (activating transcription factor 3): GOA; PMID 14729979

Regulator: EIF2AK4 (eukaryotic translation initiation factor 2 alpha kinase 4)
